Egf
Organism: Mus musculus
Protein name: Pro-epidermal growth factor

Receptors in cell-cell communication lists:
- Egfr (Epidermal growth factor receptor): listed by Baccin 2020, Cain 2020, CellChatDB v2, CellTalkDB, ConnectomeDB2025, Ding 2016, NicheNet v1, OmniPath ligrecextra, Skelly 2018, Yuzwa 2016; EGF signalling; secreted signaling; KEGG: mmu04012; stimulation; GrowthFactor; membrane ligand; curators' verdict: not expressed; PMID 27635238, 10348342, 10788520, 11228164, 12093292, 12297050, 12620237, 15620700, 16274239, 6289330, 9837959, 28129778, 18253097, 3494473, 23527104, 25241761, 26079946, 21822280, 25860930, 11684674, 26280537, 15837620, 10970856, 9135143, 16729043, 19135477, 24273605, 26456120, 22439932, 18762250, 24244711, 26246598, 34991250, 19168569, 27387652, 19531499, 25453753, 22216880, 25003232, 19129184, 18270696, 19531623, 31178865, 34846302, 23597562, 20458382, 12771140, 24582885, 27463710, 19895983, 18320059, 25301722, 10085134, 26821125, 22260327, 21311755, 27495374, 17697999, 21303971, 16843263, 8663535, 21532939, 26489763, 26921391, 31952541, 10209155, 9725626, 22703031, 17081983, 20953304, 22388103, 23912460, 30644388, 27462018, 20813200, 2790960, 21858221, 15708576, 12648462, 21071413, 17145710, 11728421, 25080504, 20837704, 24709886, 15950906, 22231447, 15453638, 33096942, 22745586, 35232398, 23951353, 25158675, 8639530, 32217102, 28988771, 30083275, 24096486, 30197274, 25321192, 23950932, 14568001, 26942872, 34748042, 23613900, 27564112, 23185569, 34025398, 23262208, 33788613, 8420971, 36781849, 18427122, 21439278, 30120256, 17575160, 25174397, 32540611, 26006730, 15958209, 23027125, 18271526, 33202923, 21649524, 17971399, 8413296, 24967966, 19766894, 11116185, 23349873, 26568478, 23331499, 29617357, 17563729, 19166869, 21107857, 21722395
- Erbb3 (Receptor tyrosine-protein kinase erbB-3): listed by Baccin 2020, Cain 2020, CellTalkDB, ConnectomeDB2025, Ding 2016, LIANA mouse consensus, NicheNet v1, OmniPath ligrecextra, Skelly 2018, Yuzwa 2016; inferred from the human pair; predicted; GrowthFactor; membrane ligand; curators' verdict: not expressed; PMID 24269963, 12093292
- Erbb2 (Receptor tyrosine-protein kinase erbB-2): listed by Baccin 2020, Cain 2020, CellTalkDB, ConnectomeDB2025, Ding 2016, NicheNet v1, OmniPath ligrecextra, Skelly 2018, Yuzwa 2016; inferred from the human pair; predicted; stimulation; GrowthFactor; membrane ligand; curators' verdict: not expressed; PMID 12093292, 11279155, 34025398, 23331499, 15748904
- Erbb4 (Receptor tyrosine-protein kinase erbB-4): listed by Baccin 2020, Cain 2020, CellTalkDB, ConnectomeDB2025, LIANA mouse consensus, NicheNet v1, OmniPath ligrecextra, Skelly 2018; inferred from the human pair; predicted; GrowthFactor; membrane ligand; curators' verdict: not expressed; PMID 22787683, 9305636
- Cav1 (Caveolin-1): listed by Cain 2020, CellTalkDB, LIANA mouse consensus, OmniPath ligrecextra, Skelly 2018; stimulation; PMID 19641024, 32196115
- Fshr (Follicle-stimulating hormone receptor): listed by Cain 2020, LIANA mouse consensus, OmniPath ligrecextra, Skelly 2018; PMID 32196115
- Adrb2 (Beta-2 adrenergic receptor): listed by LIANA mouse consensus, NicheNet v1, OmniPath ligrecextra; predicted; PMID 32196115
- Ldlr (Low-density lipoprotein receptor): listed by LIANA mouse consensus, NicheNet v1, OmniPath ligrecextra; predicted; PMID 32196115
- Nrp1 (Neuropilin-1): listed by CellTalkDB, ConnectomeDB2025, LIANA mouse consensus; inferred from the human pair; PMID 22986738, 24556756
- Axl (Tyrosine-protein kinase receptor UFO): listed by ConnectomeDB2025, LIANA mouse consensus; inferred from the human pair; PMID 27775700
- Egfr+Erbb2: listed by CellChatDB v2, LIANA mouse consensus; EGF signalling; secreted signaling; KEGG: mmu04012
- Lrp2 (Low-density lipoprotein receptor-related protein 2): listed by LIANA mouse consensus, NicheNet v1; predicted
- Vtn (Vitronectin): listed by NicheNet v1, Yuzwa 2016; predicted
- Avpr2 (Vasopressin V2 receptor): listed by NicheNet v1; predicted
- Cd3d (T-cell surface glycoprotein CD3 delta chain): listed by NicheNet v1; predicted
- Cd3g (T-cell surface glycoprotein CD3 gamma chain): listed by NicheNet v1; predicted
- Cd4 (T-cell surface glycoprotein CD4): listed by NicheNet v1; predicted
- Cd44 (CD44 antigen): listed by CellTalkDB; PMID 7532176, 29321661
- Cftr (Cystic fibrosis transmembrane conductance regulator): listed by NicheNet v1; predicted
- Chrm2 (Muscarinic acetylcholine receptor M2): listed by NicheNet v1; predicted
- Dab2 (Disabled homolog 2): listed by NicheNet v1; predicted
- Fzd4 (Frizzled-4): listed by NicheNet v1; predicted
- Igf2r (Cation-independent mannose-6-phosphate receptor): listed by NicheNet v1; predicted
- M6pr (Cation-dependent mannose-6-phosphate receptor): listed by NicheNet v1; predicted
- Pik3r2 (Phosphatidylinositol 3-kinase regulatory subunit beta): listed by Ding 2016
- Pld2 (Phospholipase D2): listed by LIANA mouse consensus
- Rhbdl2 (Rhomboid-related protein 2): listed by LIANA mouse consensus
- Scarb2 (Lysosome membrane protein 2): listed by NicheNet v1; predicted
- Tfrc (Transferrin receptor protein 1): listed by NicheNet v1; predicted
- Tnfrsf11b (Tumor necrosis factor receptor superfamily member 11B): listed by LIANA mouse consensus